Reaction: Melicopicine (MNXM12228) = 1,3-dihydroxy-N-methylacridone (MNXM2452)
Not balanced or not checked.
Compounds:
- Melicopicine (MNXM12228; chebi:6734), C18H19NO5, charge 0, SMILES COC1=C(OC)C2=C(C(OC)=C1OC)N(C)C1=CC=CC=C1C2=O
- 1,3-dihydroxy-N-methylacridone (MNXM2452; chebi:30306), C14H11NO3, charge 0, SMILES CN1C2=C(C=CC=C2)C(=O)C2=C1C=C(O)C=C2O

The same reaction in each source database:
- KEGG: 1,3-Dihydroxy-N-methylacridone <=> Melicopicine
- ModelSEED: 1,3-Dihydroxy-N-methylacridone = Melicopicine

Names: R08470

Source identifiers: KEGG R08470, ModelSEED rxn12115
MetaNetX MNXR112015
